Caption: Mergeomics uses single omics or multi-omics data to produce pathway- and network-level mechanistic understanding of disease and identify potential therapeutic targets.
Paper: Mergeomics 2.0: a web server for multi-omics data integration to elucidate disease networks and predict therapeutics. Jessica Ding, et al. Nucleic Acids Res. 2021 Jul 2;49(W1):W375-W387. PMC8262738, F0
Pathway figure: Mergeomics 2.0: a web server for multi-omics data integration to elucidate disease networks and predict therapeutics
